Glucosamine--fructose-6-phosphate aminotransferase [isomerizing] (glmS, PA5549); also called D-fructose-6-phosphate amidotransferase, GFAT, Glucosamine-6-phosphate synthase, Hexosephosphate aminotransferase, L-glutamine-D-fructose-6-phosphate amidotransferase

Organism: Pseudomonas aeruginosa PAO1
Location: Cytoplasm
General function: Involved in metabolic process
Specific function: Catalyzes the first step in hexosamine metabolism, converting fructose-6P into glucosamine-6P using glutamine as a nitrogen source

Pathways:
Alanine, aspartate and glutamate metabolism (pae00250); Amino sugar and nucleotide sugar metabolism (pae00520); Lipopolysaccharide biosynthesis (pae00540); Metabolic pathways (pae01100)

Reactions:
Fructose 6-phosphate + L-Glutamine => L-Glutamic acid + Glucosamine 6-phosphate + L-Glutamate

Metabolites:
D-tagatofuranose 6-phosphate; Fructose 6-phosphate; Glucosamine 6-phosphate; L-Glutamate; L-Glutamine

Gene Ontology:
Component: cell part; cytoplasm; intracellular part
Function: binding; carbohydrate binding; catalytic activity; glutamine-fructose-6-phosphate transaminase (isomerizing) activity; sugar binding; transaminase activity; transferase activity; transferase activity, transferring nitrogenous groups
Process: carbohydrate biosynthetic process; carbohydrate metabolic process; metabolic process; primary metabolic process